Receptor: SLC18A3
Organism: Homo sapiens
Protein name: Vesicular acetylcholine transporter

Ligands in cell-cell communication lists:
- RIMS1 (Regulating synaptic membrane exocytosis protein 1): listed by CellTalkDB, EMBRACE (via LIANA), LIANA consensus, LRdb, OmniPath ligrecextra, Ramilowski 2015, iTALK; putative; PMID 32196115